EC 1.1.1.79: glyoxylate reductase (NADP+) (BRENDA) (part 3 of 4)

Protein in Thermus thermophilus HB27: NBRC code 101085 [Ogino 2008]
Natural substrates and products in Thermus thermophilus HB27: glyoxylate + NADPH + H+ => glycolate + NADP+ [Ogino 2008]
Substrates and products in Thermus thermophilus HB27: glyoxylate + NADH + H+ => glycolate + NAD+ [Ogino 2008]; phenylpyruvate, pyruvate, methylglyoxal, malate, and oxaloacetate not suitable as substrate [Ogino 2008]
Cofactors in Thermus thermophilus HB27: NADH (yields higher Km but similar turnover than NADPH) [Ogino 2008]; NADPH (preferred cofactor, yields lower Km but similar turnover than NADH) [Ogino 2008]
Inhibitors (-) in Thermus thermophilus HB27: no activity at more than 500 mM NaCl, 50% activity in the presence of 900 mM sodium phosphate [Ogino 2008]
KM in Thermus thermophilus HB27: 0.04 mM for NADPH (with glyoxylate as substrate, pH 6.7, 45°C) [Ogino 2008]; 0.076 mM for NADH (with glyoxylate as substrate, pH 6.7, 45°C) [Ogino 2008]; 0.5 mM for glyoxylate (with as NADPH as cofactor, pH 6.7, 45°C) [Ogino 2008]; 1.2 mM for glyoxylate (with as NADH as cofactor, pH 6.7, 45°C) [Ogino 2008]
kcat in Thermus thermophilus HB27: 220000 s-1 for NADH (with glyoxylate as substrate, pH 6.7, 45°C) [Ogino 2008]; 300000 s-1 for NADPH (with glyoxylate as substrate, pH 6.7, 45°C) [Ogino 2008]; 650000 s-1 for glyoxylate (with as NADPH as cofactor, pH 6.7, 45°C) [Ogino 2008]; 760000 s-1 for glyoxylate (with as NADH as cofactor, pH 6.7, 45°C) [Ogino 2008]
Subunits in Thermus thermophilus HB27: dimer (2 * 36000, SDS-PAGE, native mass by gel filtration (native mass not given in the reference)) [Ogino 2008]
Molecular weight in Thermus thermophilus HB27: 36000 Da (2 * 36000, SDS-PAGE, native mass by gel filtration (native mass not given in the reference)) [Ogino 2008]
pH range in Thermus thermophilus HB27: 6.7 (recombinant protein) [Ogino 2008]
Temperature optimum in Thermus thermophilus HB27: 45 °C (recombinant protein) [Ogino 2008]
Thermal stability in Thermus thermophilus HB27: 70 °C (stable up to 70°C) [Ogino 2008]; 80 °C (complete loss of activity within 10 min when incubates above 80°C) [Ogino 2008]; 82 °C (melting point) [Ogino 2008]
Organic solvents in Thermus thermophilus HB27: 1,5-pentanediol (25%, half life reduced by approximately 70%) [Ogino 2008]; diethylene glycol (half-life in the presence of 25% diethylene glycol significantly longer than that in the absence of an organic solvent) [Ogino 2008]; dimethyl sulfoxide (half-life in the presence of 25% dimethyl sulfoxide significantly longer than that in the absence of an organic solvent) [Ogino 2008]; Ethanol (25%, half life reduced by approximately 70%) [Ogino 2008]; Glycerol (25%, unstable) [Ogino 2008]; n-decane (25%, unstable) [Ogino 2008]; n-hexane (25%, unstable) [Ogino 2008]; n-octane (25%, unstable) [Ogino 2008]; p-xylene (25%, unstable) [Ogino 2008]; toluene (25%, unstable) [Ogino 2008]
Cloning in Thermus thermophilus HB27: expressed in Escherichia coli Top10 as His-tag fusion protein [Ogino 2008]
Purification in Thermus thermophilus HB27: recombinant protein from Escherichia coli using His-tag [Ogino 2008]
Names used in Thermus thermophilus HB27: TthGR1 (belongs to the D-2-hydroxyacid dehydrogenase family, enzyme used NADPH and NADH (EC 1.1.1.26 activity) as cofactor) [Ogino 2008]

Protein in Oryza sativa Japonica Group: cultivar Zhonghua 11 [Zhang 2020]
Natural substrates and products in Oryza sativa Japonica Group: glycolate + NADP+ -> glyoxylate + NADPH + H+ [Zhang 2020]
Substrates and products in Oryza sativa Japonica Group: glyoxylate + NADH + H+ -> glycolate + NAD+ (NADPH-dependent activity is much higher than the NADH-dependent activity) [Zhang 2020]; glyoxylate + NADPH + H+ -> glycolate + NADP+ (NADPH-dependent activity is much higher than the NADH-dependent activity) [Zhang 2020]
Cofactors in Oryza sativa Japonica Group: NADPH (the enzyme prefers NADPH to NADH as cofactor) [Zhang 2020]
Inhibitors (-) in Oryza sativa Japonica Group: oxalate (when using NADPH as cofactor, the Ki value of oxalate for isoform GR1 is 21.2 mM and that for isoform GR2 is 290.8 mM. When using NADH as cofactor, the Ki values of oxalate are much lower, 3.6mM for isoform GR1, and 8.2mM for isoform GR2) [Zhang 2020]
Ki in Oryza sativa Japonica Group: 3.6 mM for oxalate (isoform GR1, with glyoxylate and NADH as substrates, at pH 7.4 and 30°C) [Zhang 2020]; 8.2 mM for oxalate (isoform GR2, with glyoxylate and NADH as substrates, at pH 7.4 and 30°C) [Zhang 2020]; 212 mM for oxalate (isoform GR1, with glyoxylate and NADPH as substrates, at pH 7.4 and 30°C) [Zhang 2020]; 290.8 mM for oxalate (isoform GR2, with glyoxylate and NADPH as substrates, at pH 7.4 and 30°C) [Zhang 2020]
KM in Oryza sativa Japonica Group: 0.0176 mM for NADPH (isoform GR1, at pH 7.4 and 30°C) [Zhang 2020]; 0.0304 mM for glyoxylate (isoform GR1, with NADPH as cosubstrate, at pH 7.4 and 30°C) [Zhang 2020]; 0.053 mM for NADPH (isoform GR2, at pH 7.4 and 30°C) [Zhang 2020]; 0.0721 mM for glyoxylate (isoform GR2, with NADPH as cosubstrate, at pH 7.4 and 30°C) [Zhang 2020]; 0.1446 mM for glyoxylate (isoform GR2, with NADH as cosubstrate, at pH 7.4 and 30°C) [Zhang 2020]; 0.2677 mM for glyoxylate (isoform GR1, with NADH as cosubstrate, at pH 7.4 and 30°C) [Zhang 2020]; 0.4039 mM for NADH (isoform GR2, at pH 7.4 and 30°C) [Zhang 2020]; 0.4202 mM for NADH (isoform GR1, at pH 7.4 and 30°C) [Zhang 2020]
Function in Oryza sativa Japonica Group: physiological function (isoforms GR1 and GR2 function redundantly in detoxifying glyoxylate in rice plants under normal growth conditions, whereas both are simultaneously required under high photorespiration conditions) [Zhang 2020]
Localisation in Oryza sativa Japonica Group: chloroplast (isoform GR1) [Zhang 2020]; cytosol (isoform GR1) [Zhang 2020]
Source tissue in Oryza sativa Japonica Group: glume [Zhang 2020]; leaf [Zhang 2020]; leaf sheath [Zhang 2020]
Subunits in Oryza sativa Japonica Group: x * 30000, isoform GR1, SDS-PAGE [Zhang 2020]; x * 37000, isoform GR2, SDS-PAGE [Zhang 2020]
pH optimum in Oryza sativa Japonica Group: 7-7.5 [Zhang 2020]
Cloning in Oryza sativa Japonica Group: expressed in Escherichia coli Rosetta (DE3) cells [Zhang 2020]
Purification in Oryza sativa Japonica Group: His-tag affinity Ni-IDA resin column chromatography [Zhang 2020]
Names used in Oryza sativa Japonica Group: GR1 (isoform) [Zhang 2020]; GR2 (isoform) [Zhang 2020]

Protein in Paecilomyces sp. 'thermophila': A0A0H3U0Y7 [Duan 2014]
Natural substrates and products in Paecilomyces sp. 'thermophila': glycolate + NADP+ -> glyoxylate + NADPH + H+ [Duan 2014]
Substrates and products in Paecilomyces sp. 'thermophila': glycolate + NAD+ -> glyoxylate + NADH + H+ [Duan 2014]; the enzyme is highly specific for glyoxylate, it shows no detectable activity with 4-methyl-2-oxopentanoate, phenylglyoxylate, pyruvate, oxaloacetate, and alpha-ketoglutarate [Duan 2014]
Cofactors in Paecilomyces sp. 'thermophila': the enzyme utilize either NADPH or NADH as the coenzyme with glyoxylate, but prefers NADPH rather than NADH as an electron donor. The coenzyme specificity is provided by a cationic cluster consisting of N184, R185, and N186. Cofactor binding structure, overview [Duan 2014]; NAD+ [Duan 2014]; NADH [Duan 2014]; NADP+ [Duan 2014]; NADPH [Duan 2014]
KM in Paecilomyces sp. 'thermophila': 4.1 mM for glyoxylate (pH 7.5, 50°C, recombinant enzyme, with NADPH) [Duan 2014]
Specific activity in Paecilomyces sp. 'thermophila': 24.2 µmol/min/mg (purified recombinant enzyme, pH 7.5, 50°C, with NADH) [Duan 2014]; 70.1 µmol/min/mg (purified recombinant enzyme, pH 7.5, 50°C, with NADPH) [Duan 2014]
Function in Paecilomyces sp. 'thermophila': evolution (the deduced amino acid sequence of the enzyme from Paecilomyes thermophila has low similarities to the reported glyoxylate reductases) [Duan 2014]; metabolism (glyoxylate reductase is an important enzyme involved in theglyoxylate metabolism in organism) [Duan 2014]
Subunits in Paecilomyces sp. 'thermophila': homodimer (2 * 35898, sequence calculation, 2 * 42000, SDS-PAGE, recombinant enzyme) [Duan 2014]; the overall structure of the apo-enzyme monomer adopts the typical D-2-hydroxy-aciddehydrogenase fold with a closed conformation, which comprises two alpha/beta/alpha domains, structure analysis, overview [Duan 2014]
Molecular weight in Paecilomyces sp. 'thermophila': 42000 Da [Duan 2014]; 78000 Da (recombinant enzyme, gel filtration) [Duan 2014]
pH optimum in Paecilomyces sp. 'thermophila': 7.5 (at 30°C) [Duan 2014]
Temperature optimum in Paecilomyces sp. 'thermophila': 50 °C [Duan 2014]
pI in Paecilomyces sp. 'thermophila': 6.33 (sequence calculation) [Duan 2014]
pH stability in Paecilomyces sp. 'thermophila': 4.5-10 (recombinant enzyme, 30°C, 1 h, more than 80% of activity is retained) [Duan 2014]
Thermal stability in Paecilomyces sp. 'thermophila': 50 °C (recombinant enzyme, 1 h, 90% activity remaining) [Duan 2014]
Crystal structure in Paecilomyces sp. 'thermophila': purified recombinant enzyme, sitting drop vapour diffusion method, the reservoir solution contains 0.1 M MES buffer, pH 6.5, 0.01 M cobalt (II) chloride, and 1.8 M ammonium sulfate, 20°C, X-ray diffraction structure determination and analysis at 1.75 A resolution [Duan 2014]
Cloning in Paecilomyces sp. 'thermophila': gene PtGR, DNa and mino acid seuence determination and analysis, sequence comparisons, recombinant expresssion of His-tagged enzyme in Escherichia coli strain BL21 [Duan 2014]
Purification in Paecilomyces sp. 'thermophila': recombinant His-tagged enzyme 2.7fold from Escherichia coli strain BL21 by nickel affinity chromatography [Duan 2014]
Names used in Paecilomyces sp. 'thermophila': glyoxylate reductase [Duan 2014]; PtGR [Duan 2014]

Protein in Euglena gracilis: chloroplast-less, bleached mutant [Yokota 1981]; studied in [Yokota 1985, Yokota 1979]
Natural substrates and products in Euglena gracilis: glyoxylate + NAD(P)H -> glycolate + NAD(P)+ [Yokota 1981, Yokota 1979]; glyoxylate + NAD(P)H -> glycolate + NAD(P)+ (specific for NADPH) [Yokota 1985]
Substrates and products in Euglena gracilis: 2-oxoglutarate + NADH + H+ -> 2-hydroxyglutarate + NAD+ (13.9% of glyoxylate activity) [Yokota 1985]; acetaldehyde + NADPH + H+ -> ethanol + NADP+ (10.4% of glyoxylate activity) [Yokota 1985]; oxaloacetate + NADPH -> malate + NADP+ (28.6% of glyoxylate activity) [Yokota 1985]
Cofactors in Euglena gracilis: NAD(P)H [Yokota 1981, Yokota 1979]; NAD(P)H (specific for NADPH) [Yokota 1985]; NADPH (specific for NADPH) [Yokota 1985]
Inhibitors (-) in Euglena gracilis: adenine (0.01 mM, 70% inhibition after preincubation for 5 min) [Yokota 1985]; ATP (10 mM, 20% inhibition) [Yokota 1985]; N-ethylmaleimide (10.0 mM, 75% inhibition after preincubation for 5 min) [Yokota 1985]; p-chloromercuribenzoate (0.1 mM, 55% inhibition after preincubation for 5 min) [Yokota 1985]
KM in Euglena gracilis: 0.0039 mM for NADPH [Yokota 1985]; 0.045 mM for glyoxylate [Yokota 1985]; 0.012 mM for NADPH [Yokota 1979]; 0.16 mM for glyoxylate [Yokota 1979]
Specific activity in Euglena gracilis: 17.1 µmol/min/mg [Yokota 1985]; 0.0204 micromol/min 1000000 cells [Yokota 1979]
Localisation in Euglena gracilis: mitochondrion [Yokota 1981, Yokota 1979]; mitochondrion (intermembrane space and inner membrane) [Yokota 1985]
Molecular weight in Euglena gracilis: 82000 Da (gel filtration) [Yokota 1985]
pH optimum in Euglena gracilis: 6.45 (enzyme activity decreases by 40% and 50% at pH 5.5 and 8.0 respectively) [Yokota 1985]; 7.2 [Yokota 1979]
Purification in Euglena gracilis: ethanol precipitation, DEAE-cellulose, CM-cellulose, affinity chromatography [Yokota 1985]

Protein in Pyrococcus horikoshii OT3: studied in [Yoshikawa 2007]
Substrates and products in Pyrococcus horikoshii OT3: glyoxylate + NADH + H+ -> glycolate + NAD+ [Yoshikawa 2007]; glyoxylate + NADPH + H+ -> glycolate + NADP+ [Yoshikawa 2007]; hydroxypyruvate + NADH + H+ -> D-glycerate + NAD+ [Yoshikawa 2007]; hydroxypyruvate + NADPH + H+ -> D-glycerate + NADP+ [Yoshikawa 2007]
Cofactors in Pyrococcus horikoshii OT3: NADH (enzyme has a higher affinity for NADPH than for NADH when incubated without substrate) [Yoshikawa 2007]; NADPH (enzyme has a higher affinity for NADPH than for NADH when incubated without substrate) [Yoshikawa 2007]
KM in Pyrococcus horikoshii OT3: 0.013 mM for NADH (with hydroxypyruvate as substrate, pH 7.5) [Yoshikawa 2007]; 0.015 mM for NADH (with glyoxylate as substrate, pH 7.5) [Yoshikawa 2007]; 0.021 mM for NADPH (with glyoxylate as substrate, pH 7.5) [Yoshikawa 2007]; 0.025 mM for NADPH (with hydroxypyruvate as substrate, pH 7.5) [Yoshikawa 2007]
kcat in Pyrococcus horikoshii OT3: 1.8 s-1 for NADPH (with hydroxypyruvate as substrate, pH 7.5) [Yoshikawa 2007]; 2.4 s-1 for NADPH (with glyoxylate as substrate, pH 7.5) [Yoshikawa 2007]; 4.1 s-1 for NADH (with hydroxypyruvate as substrate, pH 7.5) [Yoshikawa 2007]; 11 s-1 for NADH (with glyoxylate as substrate, pH 7.5) [Yoshikawa 2007]
Subunits in Pyrococcus horikoshii OT3: dimer (x * 38000, SDS-PAGE, native mass by analytical ultracentrifugation) [Yoshikawa 2007]
Molecular weight in Pyrococcus horikoshii OT3: 38000 Da (x * 38000, SDS-PAGE, native mass by analytical ultracentrifugation) [Yoshikawa 2007]; 76500 Da (analytical ultracentrifugation) [Yoshikawa 2007]
Crystal structure in Pyrococcus horikoshii OT3: sitting drop vapor diffusion method in the presence of NAD, crystal structure analysis reveals tightly bound NADP(H) at the enzyme originating from Escherichia coli expression, which is not replaceable by NAD [Yoshikawa 2007]
Cloning in Pyrococcus horikoshii OT3: expressed in Escherichia coli BL21-CodonPlus(DE3)-RIL and Escherichia coli B834(DE3)pRARE [Yoshikawa 2007]
Purification in Pyrococcus horikoshii OT3: recombinant protein from Escherichia coli [Yoshikawa 2007]
Names used in Pyrococcus horikoshii OT3: enzyme shows NADH- and NADPH-dependent glyoxylate reductase (EC 1.1.1.26 or 1.1.1.79) activity with higher efficiency with NADH but higher affinity for NADPH when enzyme is incubated without substrate, enzyme displays also hydroxypyruvate reductase (EC 1.1.1.81) activity, closely related to D-glycerate dehydrogense (EC 1.1.1.29) [Yoshikawa 2007]

Protein in Thermus thermophilus: studied in [Ogino 2008]
Natural substrates and products in Thermus thermophilus: glyoxylate + NAD(P)H -> glycolate + NAD(P)+ [Ogino 2008]
Substrates and products in Thermus thermophilus: glyoxylate + NADH + H+ <=> glycolate + NAD+ [Ogino 2008]; substrate specificity, several 2-oxo compounds including phenylpyruvate, pyruvate, methylglyoxal, and oxaloacetate act as inert electron acceptors, as do glycolate and malate, overview [Ogino 2008]
Cofactors in Thermus thermophilus: NADH (less active than NADPH) [Ogino 2008]; NADPH (is the preferred cofactor) [Ogino 2008]
Inhibitors (-) in Thermus thermophilus: NaCl (complete inhibition at 0.5 M) [Ogino 2008]; Sodium phosphate (50% inhibition at 900 mM) [Ogino 2008]
KM in Thermus thermophilus: 0.004 mM for NADPH (pH 6.7, 45°C, substrate glyoxylate, purified recombinant enzyme) [Ogino 2008]; 0.076 mM for NADH (pH 6.7, 45°C, substrate glyoxylate, purified recombinant enzyme) [Ogino 2008]; 0.5 mM for glyoxylate (pH 6.7, 45°C, cofactor NADPH, purified recombinant enzyme) [Ogino 2008]; 1.2 mM for glyoxylate (pH 6.7, 45°C, cofactor NADH, purified recombinant enzyme) [Ogino 2008]
kcat in Thermus thermophilus: 22000 s-1 for NADH (pH 6.7, 45°C, substrate glyoxylate, purified recombinant enzyme) [Ogino 2008]; 30000 s-1 for NADPH (pH 6.7, 45°C, substrate glyoxylate, purified recombinant enzyme) [Ogino 2008]; 65000 s-1 for glyoxylate (pH 6.7, 45°C, cofactor NADPH, purified recombinant enzyme) [Ogino 2008]; 76000 s-1 for glyoxylate (pH 6.7, 45°C, cofactor NADH, purified recombinant enzyme) [Ogino 2008]
pH optimum in Thermus thermophilus: 6.7 (recombinant enzyme) [Ogino 2008]
Temperature optimum in Thermus thermophilus: 45 °C (recombinant enzyme) [Ogino 2008]
Thermal stability in Thermus thermophilus: 70 °C (10 min, recombinant enzyme, stable) [Ogino 2008]
Cloning in Thermus thermophilus: expression of the Myc-His9-tagged enzyme in Escherichia coli [Ogino 2008]
Purification in Thermus thermophilus: recombinant C-terminally His9-tagged enzyme from Escherichia coli by nickel affinity chromatography to homogeneity [Ogino 2008]
Names used in Thermus thermophilus: cf. 1.1.1.26 [Ogino 2008]

Protein in Neurospora crassa: studied in [Fukuda 1981]
Natural substrates and products in Neurospora crassa: glyoxylate + NAD(P)H -> glycolate + NAD(P)+ [Fukuda 1981]
Substrates and products in Neurospora crassa: glyoxylate + NAD(P)H -> glycolate + NAD(P)+ (isoenzyme 2, 16% activity with NADH) [Fukuda 1981]; glyoxylate + NADH + H+ <=> glycolate + NAD+ [Fukuda 1981]; hydroxypyruvate + NAD(P)H + H+ -> glycerate + NAD(P)+ (25 mM hydroxypyruvate, 68% of the activity with glyoxylate, 2.5 mM hydroxypyruvate, isoenzyme 2, 332% of the activity of glyoxylate) [Fukuda 1981]; phenylpyruvate + NAD(P)H -> phenyllactate + NAD(P)+ (isoenzyme 2, 6% activity of glyoxylate) [Fukuda 1981]
Cofactors in Neurospora crassa: NAD(P)H (NADPH is preferred) [Fukuda 1981]; NADPH (NADPH is preferred) [Fukuda 1981]
Inhibitors (-) in Neurospora crassa: nitrate (25 mM, competitive vs. glyoxylate) [Fukuda 1981]; p-chloromercuribenzoate (1 mM, 70% inhibition) [Fukuda 1981]
KM in Neurospora crassa: 0.0031 mM for NADPH [Fukuda 1981]; 0.085 mM for Hydroxypyruvate [Fukuda 1981]; 0.23 mM for NADH [Fukuda 1981]; 5.7 mM for glyoxylate [Fukuda 1981]
Specific activity in Neurospora crassa: 108.1 µmol/min/mg (isoenzyme 2) [Fukuda 1981]
Molecular weight in Neurospora crassa: 110000 Da (gel filtration) [Fukuda 1981]
pH optimum in Neurospora crassa: 6.2 (reduction of hydroxypyruvate) [Fukuda 1981]; 6.7 (reduction of glyoxylate) [Fukuda 1981]
Thermal stability in Neurospora crassa: 50 °C (60% loss of activity after 10 min, activity is completely lost above 60°C) [Fukuda 1981]
Storage in Neurospora crassa: 4°C, alkaline pH, no loss of activity after 1 week, at pH 7-11, 20% loss of activity [Fukuda 1981]
Purification in Neurospora crassa: isoenzyme 2, protamine sulfate, DEAE-cellulose, hydroxylapatite, Sephadex G-150, DEAE-cellulose, phospho-cellulose [Fukuda 1981]

Protein in Pyrococcus furiosus: gyaR (Q8U3Y2) [Lassalle 2016]
Natural substrates and products in Pyrococcus furiosus: glycolate + NADP+ -> glyoxylate + NADPH + H+ [Lassalle 2016]; a bifunctional enzyme, that also performs the reaction of hydroxypyruvate reductase, EC 1.1.1.81, mechanism of substrates trafficking in glyoxylate/hydroxypyruvate reductase, catalytic mechanism modelling, overview [Lassalle 2016]
Cofactors in Pyrococcus furiosus: comparison of cofactor specificities of various recombinant GRHPR enzymes arising from Pyrococcus furiosus (PfuGRHPR), Pyrococcus horikoshii (PhoGRHPR), and Pyrococcus yayanosii (PyaGRHPR) using glyoxylate or hydroxypyruvate as substrates and NADH or NADPH as cofactors, crystal structures analysis, overview [Lassalle 2016]; NADP+ [Lassalle 2016]; NADPH [Lassalle 2016]
Function in Pyrococcus furiosus: evolution (role in the substrate binding mode and role of Leu53 and Trp138 in substrate trafficking is conserved between human and archeal enzymes, modelling, overview) [Lassalle 2016]; residues Leu53 and Trp138 act as gatekeepers at the entrance of a tunnel connecting the active site to protein surface. Substrate optimum position within the catalytic pocket is raised thought interactions with catalytic residues His288, Arg241, Val76, and Gly77, catalytic mechanism modelling, overview [Lassalle 2016]; physiological function (the NADPH/NADH-dependent glyoxylate/hydroxypyruvate reductases (GRHPR) regulate the glyoxylate content within cells, highly conserved enzymes with a dual activity as they are able to reduce glyoxylate to glycolate and to convert hydroxypyruvate into D-glycerate. The enzyme from the hyperthermophilic archaeon, displays a higher preference for glyoxylate than hydroxypyruvate in presence of NADH, whereas no activity is detected in presence of NADPH) [Lassalle 2016]
Variants in Pyrococcus furiosus: constructin of various recombinant GRHPR enzymes arising from Pyrococcus furiosus (PfuGRHPR), Pyrococcus horikoshii (PhoGRHPR), and Pyrococcus yayanosii (PyaGRHPR) [Lassalle 2016]
pH optimum in Pyrococcus furiosus: 8 (assay at) [Lassalle 2016]
Temperature optimum in Pyrococcus furiosus: 50 °C (assay at) [Lassalle 2016]
Crystal structure in Pyrococcus furiosus: purified thermostable GRHPR in a binary complex with glyoxylate, and in a ternary complex with D-glycerate and NADPH, hanging drop vapour diffusion method, from a mother liquor containing 100 mM sodium acetate, pH 5.2, 15% PEG 400, and 100 mM NaCl, 20°C, X-ray diffraction structure determination and analysis at 1.4-2.0 A resolution [Lassalle 2016]
Cloning in Pyrococcus furiosus: recombinant expression of wild-type and mutant enzymes in Escherichia coli strain BL21 (DE3)-RIL [Lassalle 2016]
Purification in Pyrococcus furiosus: recombinant wild-type and mutant enzymes from Escherichia coli strain BL21 (DE3)-RIL by heat treatment at 85°C for 30 min, anion exchange chromatography, ultrafiltration, and gel filtration [Lassalle 2016]
Names used in Pyrococcus furiosus: GRHPR [Lassalle 2016]; NADPH/NADH-dependent glyoxylate/hydroxypyruvate reductases [Lassalle 2016]; PfuGRHPR [Lassalle 2016]

Protein in Pyrococcus horikoshii: studied in [Lassalle 2016]
Natural substrates and products in Pyrococcus horikoshii: glycolate + NADP+ -> glyoxylate + NADPH + H+ [Lassalle 2016]; a bifunctional enzyme, that also performs the reaction of hydroxypyruvate reductase, EC 1.1.1.81, mechanism of substrates trafficking in glyoxylate/hydroxypyruvate reductase, catalytic mechanism modelling, overview [Lassalle 2016]
Cofactors in Pyrococcus horikoshii: comparison of cofactor specificities of various recombinant GRHPR enzymes arising from Pyrococcus furiosus (PfuGRHPR), Pyrococcus horikoshii (PhoGRHPR), and Pyrococcus yayanosii (PyaGRHPR) using glyoxylate or hydroxypyruvate as substrates and NADH or NADPH as cofactors, crystal structures analysis, overview [Lassalle 2016]; NADP+ [Lassalle 2016]; NADPH [Lassalle 2016]
Function in Pyrococcus horikoshii: evolution (role in the substrate binding mode and role of Leu53 and Trp138 in substrate trafficking is conserved between human and archeal enzymes, modelling, overview) [Lassalle 2016]; residues Leu53 and Trp138 act as gatekeepers at the entrance of a tunnel connecting the active site to protein surface. Substrate optimum position within the catalytic pocket is raised thought interactions with catalytic residues His288, Arg241, Val76, and Gly77, catalytic mechanism modelling, overview [Lassalle 2016]; physiological function (the NADPH/NADH-dependent glyoxylate/hydroxypyruvate reductases (GRHPR) regulates the glyoxylate content within cells, highly conserved enzymes with a dual activity as they are able to reduce glyoxylate to glycolate and to convert hydroxypyruvate into D-glycerate. The enzyme from the hyperthermophilic archaeon, displays a higher preference for glyoxylate than hydroxypyruvate in presence of NADH, whereas no activity is detected in presence of NADPH) [Lassalle 2016]
Variants in Pyrococcus horikoshii: constructin of various recombinant GRHPR enzymes arising from Pyrococcus furiosus (PfuGRHPR), Pyrococcus horikoshii (PhoGRHPR), and Pyrococcus yayanosii (PyaGRHPR) [Lassalle 2016]
Temperature optimum in Pyrococcus horikoshii: 50 °C (assay at) [Lassalle 2016]
Crystal structure in Pyrococcus horikoshii: analysis of the three-dimensional crystal structure of the monomer of Pyrococcus horikoshii PhoGRHPR, PDB ID 2DBR [Lassalle 2016]
Cloning in Pyrococcus horikoshii: recombinant expression of wild-type and mutant enzymes in Escherichia coli strain BL21 (DE3)-RIL [Lassalle 2016]
Purification in Pyrococcus horikoshii: recombinant wild-type and mutant enzymes from Escherichia coli strain BL21 (DE3)-RIL by heat treatment at 85°C for 30 min, anion exchange chromatography, ultrafiltration, and gel filtration [Lassalle 2016]
Names used in Pyrococcus horikoshii: GRHPR [Lassalle 2016]; NADPH/NADH-dependent glyoxylate/hydroxypyruvate reductases [Lassalle 2016]; PhoGRHPR [Lassalle 2016]

Protein in Pyrococcus yayanosii: gyaR (F8AEA4) [Lassalle 2016]
Natural substrates and products in Pyrococcus yayanosii: glycolate + NADP+ -> glyoxylate + NADPH + H+ [Lassalle 2016]; a bifunctional enzyme, that also performs the reaction of hydroxypyruvate reductase, EC 1.1.1.81, mechanism of substrates trafficking in glyoxylate/hydroxypyruvate reductase, catalytic mechanism modelling, overview [Lassalle 2016]
Cofactors in Pyrococcus yayanosii: comparison of cofactor specificities of various recombinant GRHPR enzymes arising from Pyrococcus furiosus (PfuGRHPR), Pyrococcus horikoshii (PhoGRHPR), and Pyrococcus yayanosii (PyaGRHPR) using glyoxylate or hydroxypyruvate as substrates and NADH or NADPH as cofactors, crystal structures analysis, overview [Lassalle 2016]; NADP+ [Lassalle 2016]; NADPH [Lassalle 2016]
Function in Pyrococcus yayanosii: evolution (role in the substrate binding mode and role of Leu53 and Trp138 in substrate trafficking is conserved between human and archeal enzymes, modelling, overview) [Lassalle 2016]; residues Leu53 and Trp138 act as gatekeepers at the entrance of a tunnel connecting the active site to protein surface. Substrate optimum position within the catalytic pocket is raised thought interactions with catalytic residues His288, Arg241, Val76, and Gly77, catalytic mechanism modelling, overview [Lassalle 2016]; physiological function (the NADPH/NADH-dependent glyoxylate/hydroxypyruvate reductases (GRHPR) regulates the glyoxylate content within cells, highly conserved enzymes with a dual activity as they are able to reduce glyoxylate to glycolate and to convert hydroxypyruvate into D-glycerate. The enzyme from the hyperthermophilic archaeon, displays a higher preference for glyoxylate than hydroxypyruvate in presence of NADH, whereas no activity is detected in presence of NADPH) [Lassalle 2016]
Variants in Pyrococcus yayanosii: constructin of various recombinant GRHPR enzymes arising from Pyrococcus furiosus (PfuGRHPR), Pyrococcus horikoshii (PhoGRHPR), and Pyrococcus yayanosii (PyaGRHPR) [Lassalle 2016]
Temperature optimum in Pyrococcus yayanosii: 50 °C (assay at) [Lassalle 2016]
Crystal structure in Pyrococcus yayanosii: purified thermostable GRHPR in a binary complex with glyoxylate, and in a ternary complex with D-glycerate and NADPH, sitting drop vapour diffusion method, mixing of 0.0015 ml of 10 mg/ml protein solution with 0.0015 ml of mother liquor containing 1.7 malonate, pH 7.0, 20°C, X-ray diffraction structure determination and analysis at 1.4 A-2.0 A resolution, molecular replacement using the three-dimensional structure of the monomer of Pyrococcus horikoshii PhoGRHPR, PDB ID 2DBR [Lassalle 2016]
Cloning in Pyrococcus yayanosii: recombinant expression of wild-type and mutant enzymes in Escherichia coli strain BL21 (DE3)-RIL [Lassalle 2016]
Purification in Pyrococcus yayanosii: recombinant wild-type and mutant enzymes from Escherichia coli strain BL21 (DE3)-RIL by heat treatment at 85°C for 30 min, anion exchange chromatography, ultrafiltration, and gel filtration [Lassalle 2016]
Names used in Pyrococcus yayanosii: GRHPR [Lassalle 2016]; NADPH/NADH-dependent glyoxylate/hydroxypyruvate reductases [Lassalle 2016]; PyaGRHPR [Lassalle 2016]

Protein in Sinorhizobium meliloti: studied in [Kutner 2018]
Natural substrates and products in Sinorhizobium meliloti: glyoxylate + NADPH + H+ -> glycolate + NADP+ (enzyme GhrA shows highest catalytic efficiency for glyoxylate) [Kutner 2018]; hydroxypyruvate + NADH + H+ -> D-glycerate + NAD+ (with hydroxypyruvate as a substrate at a saturating concentration (66.7 mM), the enzyme GhrA exhibits 2-3% activity with 0.4 mM NADH as compared to 0.4 mM NADPH) [Kutner 2018]; hydroxypyruvate + NADPH + H+ -> D-glycerate + NADP+ [Kutner 2018]; no activity with 2-oxo-D-gluconate [Kutner 2018]; oxalate + NADPH + H+ -> ? [Kutner 2018]; pyruvate + NADPH + H+ -> ? (low efficiency) [Kutner 2018]
Cofactors in Sinorhizobium meliloti: NADPH [Kutner 2018]
KM in Sinorhizobium meliloti: 9.7 mM for pyruvate (at pH 7.5 and 25°C) [Kutner 2018]
Subunits in Sinorhizobium meliloti: homodimer (x-ray crystallography) [Kutner 2018]
Crystal structure in Sinorhizobium meliloti: enzyme with NADP+ plus sulfate, sitting drop vapor diffusion method, using 0.1 M Bis-Tris pH 5.5, 25% (w/v) PEG 3350, 0.2 M ammonium sulfate. Enzyme with NADPH plus oxalate, sitting drop vapor diffusion method, using 0.2 M ammonium citrate tribasic pH 7.0, 20% (w/v) PEG 3350. Apo enzyme form, sitting drop vapor diffusion method, using 0.1 M sodium citrate, pH 5.6, 20% (v/v) 2-propanol, 20% (w/v) PEG 4000 [Kutner 2018]
Cloning in Sinorhizobium meliloti: expressed in Escherichia coli BL21-CodonPlus (DE3)-RIPL cells [Kutner 2018]
Purification in Sinorhizobium meliloti: Ni-NTA resin column chromatography and Superdex 200 pg gel filtration [Kutner 2018]
Names used in Sinorhizobium meliloti: GhrA [Kutner 2018]

Protein in Populus gelrica: studied in [Sagisaka 1980]
Natural substrates and products in Populus gelrica: glyoxylate + NAD(P)H -> glycolate + NAD(P)+ [Sagisaka 1980]
Cofactors in Populus gelrica: NAD(P)H (specific for NADPH) [Sagisaka 1980]; NADPH (specific for NADPH) [Sagisaka 1980]
KM in Populus gelrica: 0.11 mM for glyoxylate [Sagisaka 1980]
Specific activity in Populus gelrica: 2.03 µmol/min/mg [Sagisaka 1980]
Source tissue in Populus gelrica: xylem [Sagisaka 1980]
pH optimum in Populus gelrica: 6 (sharp optimum, 55% and 23% activity at pH 7.0 and 8.0 respectively) [Sagisaka 1980]
pH range in Populus gelrica: 5-8 (23% of maximal activity at pH 8.0) [Sagisaka 1980]
Purification in Populus gelrica: centrifugation at 10500g, isoelectric focusing [Sagisaka 1980]

References:
[Yokota 1981] Yokota, A.; Kitaoka, S. Occurrence and subcellular distribution of enzymes involved in the glycolate pathway and their physiological function in a bleached mutant of Euglena gracilis Z (1981), Agric. Biol. Chem., 45, 15-22.
[Yokota 1985] Yokota, A.; Haga, S.; Kitaoka, S. Purification and some properties of glyoxylate reductase (NADP+) and its functional location in mitochondria in Euglena gracilis Z (1985), Biochem. J., 227, 211-216.
[Fukuda 1981] Fukuda, H.; Moriguchi, M.; Kimura, A.; Tochikura, T. Purification and properties of glyoxylate reductase from Neurospora crassa (1981), Agric. Biol. Chem., 45, 1153-1158.
[Sagisaka 1980] Sagisaka, S. Occurrence of nicotinamide adenine dinucleotide phosphate-linked glyoxylate reductase in nonphotosynthetic xylem tissue of perennials (1980), Plant Physiol., 65, 377-381.
[Yokota 1979] Yokota, A.; Kitaoka, S. Occurrence and properties of the glycollate-glyoxylate shuttle in mitochondria of Euglena gracilis z (1979), Biochem. J., 184, 189-192.
[Yoshikawa 2007] Yoshikawa, S.; Arai, R.; Kinoshita, Y.; Uchikubo-Kamo, T.; Wakamatsu, T.; Akasaka, R.; Masui, R.; Terada, T.; Kuramitsu, S.; Shirouzu, M.; Yokoyama, S. Structure of archaeal glyoxylate reductase from Pyrococcus horikoshii OT3 complexed with nicotinamide adenine dinucleotide phosphate (2007), Acta Crystallogr. Sect. D, 63, 357-365.
[Ogino 2008] Ogino, H.; Nakayama, H.; China, H.; Kawata, T.; Doukyu, N.; Yasuda, M. Characterization of recombinant glyoxylate reductase from thermophile Thermus thermophilus HB27 (2008), Biotechnol. Prog., 24, 321-325.
[Lassalle 2016] Lassalle, L.; Engilberge, S.; Madern, D.; Vauclare, P.; Franzetti, B.; Girard, E. New insights into the mechanism of substrates trafficking in glyoxylate/hydroxypyruvate reductases (2016), Sci. Rep., 6, 20629.
[Duan 2014] Duan, X.; Hu, S.; Zhou, P.; Zhou, Y.; Liu, Y.; Jiang, Z. Characterization and crystal structure of a first fungal glyoxylate reductase from Paecilomyes thermophila (2014), Enzyme Microb. Technol., 60, 72-79.
[Kutner 2018] Kutner, J.; Shabalin, I.G.; Matelska, D.; Handing, K.B.; Gasiorowska, O.; Sroka, P.; Gorna, M.W.; Ginalski, K.; Wozniak, K.; Minor, W. Structural, biochemical, and evolutionary characterizations of glyoxylate/hydroxypyruvate reductases show their division into two distinct subfamilies (2018), Biochemistry, 57, 963-977 .
[Zhang 2020] Zhang, Z.; Liang, X.; Lu, L.; Xu, Z.; Huang, J.; He, H.; Peng, X. Two glyoxylate reductase isoforms are functionally redundant but required under high photorespiration conditions in rice (2020), BMC Plant Biol., 20, 357 .